Molecular mechanism, regulation, and therapeutic targeting of the STAT3 signaling pathway in esophageal cancer (Review)
Molecular mechanism, regulation, and therapeutic targeting of the STAT3 signaling pathway in esophageal cancer (Review). Rui-Jie Ma, et al. Int J Oncol. 2022 Sep;61(3):105. PMC9339493, F6

Drug-mediated regulation of STAT3 in EC. Several canonical and non-canonical anticancer drugs are associated with the regulation of the STAT3 signaling pathways, showing the therapeutic potential of targeting STAT3. STAT3, signal transducer and activator of transcription 3; EC, esophageal cancer; JAK, Janus kinase; p-, phosphorylated.

Text mining of the figure suggests these Homo sapiens genes: SRC, STAT3, CTNNB1
